Type: protein
Organism: Homo sapiens

Curated causal relations that act on it:
1. WNT7B (Protein Wnt-7b) up-regulates [this protein] by binding.
  Evidence (PMID 15923619; Homo sapiens, muscle, lung, smooth muscle): Wnt7b can bind to fzd1 and -10 on the cell surface and cooperatively activate canonical wnt signaling

Regulated entity: FZD10
Identifier: Q9ULW2
Protein name: Frizzled-10